PCCB, propionyl CoA carboxylase, beta polypeptide (Homo sapiens)

Lipid-related gene in the LIPID MAPS Proteome Database (LMP000406). Gene ID 5096. UniProt P05166.

Synonyms: -
Map Location: 3q21-q22
EC Number: 6.4.1.3
Summary: The protein encoded by this gene is a subunit of the propionyl-CoA carboxylase (PCC) enzyme, which is involved in the catabolism of propionyl-CoA. PCC is a mitochondrial enzyme that probably acts as a dodecamer of six alpha subunits and six beta subunits. This gene encodes the beta subunit of PCC. Defects in this gene are a cause of propionic acidemia type II (PA-2). Multiple transcript variants encoding different isoforms have been found for this gene.[provided by RefSeq, May 2010]
Catalytic Activity: ATP + propanoyl-CoA + HCO(3)(-) = ADP + phosphate + (S)-methylmalonyl-CoA.
Disease: Propionic acidemia type II (PA-2) [MIM
Pathway: Metabolic intermediate metabolism; propanoyl-CoA degradation; succinyl-CoA from propanoyl-CoA
Similarity: Belongs to the AccD/PCCB family.
Similarity: Contains 1 carboxyltransferase domain.
Subcellular Location: Mitochondrion matrix .
Subunit: Probably a dodecamer composed of six biotin-containing alpha subunits and six beta subunits.
KEGG pathways: Carbon metabolism; Glyoxylate and dicarboxylate metabolism
Reactome pathways: Biotin transport and metabolism; Propionyl-CoA catabolism
GO function: ATP binding (IEA); propionyl-CoA carboxylase activity (TAS)
GO process: biotin metabolic process (TAS); cellular lipid metabolic process (TAS); fatty acid beta-oxidation (TAS); short-chain fatty acid catabolic process (TAS); small molecule metabolic process (TAS); vitamin metabolic process (TAS); water-soluble vitamin metabolic process (TAS)
GO component: cytosol (TAS); mitochondrial matrix (TAS); mitochondrion (TAS)
Domains: Acetyl-coenzyme A carboxyltransferase, C-terminal; Acetyl-coenzyme A carboxyltransferase, N-terminal; Carboxyl transferase; ClpP/crotonase-like domain